MNXR129373: 20alpha-hydroxysteroid dehydrogenase

Reaction: 2-hydroxycyclohexan-1-one + NADP(+) = H(+) + cyclohexan-1,2-dione + NADPH
Mass and charge balanced.
EC numbers: 1.1.1.149 (20alpha-hydroxysteroid dehydrogenase); 1.1.1.2 (alcohol dehydrogenase (NADP(+))); 1.1.1.21 (aldose reductase)

The same reaction in each source database:
- SABIO-RK 10029: H+ + NADPH + Cyclohexan-1,2-dione = NADP+ + 2-Hydroxycyclohexanone
